Organism: Homo sapiens

Regulation collected from pathway and interaction resources:
- Signalling regulators without a cited paper, each activates [this complex]: JAK1, JAK2, JAK3, TYK2 [KEGG-MEDICUS]

Intercellular roles and location: intracellular

Target: IRF9+STAT6
Identifier: complex of P42226_Q00978